Organism: Rattus norvegicus
Source: Phospho.ELM

Substrates and sites (1):
- Camk4 (calcium/calmodulin-dependent protein kinase IV): S437 ETDDQEMKRNSEETLKSVEEE; PMID 8340352

Kinase or kinase group: CaM-KIV
